Organism: Mus musculus
Source: miRTarBase
Content: experimentally tested microRNA to target interactions; genes are those of the organism named

Weak evidence from HITS-CLIP聽, PMID 24038734 (1):
- Ccdc117 (coiled-coil domain containing 117)

microRNA: hsa-miR-548at-3p
